MNXR105726: Y+LAT2 Utilized transport

Reaction: L-valine (MNXM199) [side 1] + Na(+) (MNXM27) [side 2] + L-cysteine (MNXM738068) [side 2] = L-valine (MNXM199) [side 2] + Na(+) (MNXM27) [side 1] + L-cysteine (MNXM738068) [side 1]
Mass and charge balanced. Transport between compartments.
Compounds:
- L-valine (MNXM199; chebi:57762), C5H11NO2, charge 0, SMILES CC(C)[C@H]([NH3+])C(=O)[O-]
- Na(+) (MNXM27; chebi:29101), Na, charge 1, SMILES [Na+]
- L-cysteine (MNXM738068; chebi:35235), C3H7NO2S, charge 0, SMILES [NH3+][C@@H](CS)C(=O)[O-]

The same reaction in each source database:
- BiGG r1803 (Y+LAT2 Utilized transport): L-Cysteine [cytosol] + Sodium [cytosol] + L-Valine [extracellular] = L-Valine [cytosol] + L-Cysteine [extracellular] + Sodium [extracellular]
- VMH r1803: Sodium [extracellular] + L-cysteine [extracellular] + L-valine [cytosol] => Sodium [cytosol] + L-cysteine [cytosol] + L-valine [extracellular]
